MNXR129555: 1-carboxybiuret hydrolase

Reaction: H(+) (MNXM1) + succinate (MNXM25) + NH4(+) (MNXM729302) = succinamic acid (MNXM21908) + H2O (WATER)
Mass and charge balanced.
Compounds:
- H(+) (MNXM1; mnx:PROTON), H, charge 1, SMILES [H+]
- succinate (MNXM25; chebi:30031), C4H4O4, charge -2, SMILES O=C([O-])CCC(=O)[O-]
- NH4(+) (MNXM729302; chebi:28938), H4N, charge 1, SMILES [H][N+]([H])([H])[H]
- succinamic acid (MNXM21908; chebi:50398), C4H7NO3, charge 0, SMILES NC(=O)CCC(=O)O
- H2O (WATER; mnx:WATER), H2O, charge 0, SMILES [H]O[H]
EC numbers: 3.5.1.131 (1-carboxybiuret hydrolase); 3.5.1.3 (omega-amidase)

The same reaction in each source database:
- MetaCyc RXN-20069: succinamate + H2O => succinate + ammonium
- SABIO-RK 10247: H2O + Succinamate = NH3 + Succinate
